Pathway figure: Putative signaling effect of ⋅NO on nodule development
Paper: The Role of Nitric Oxide in Nitrogen Fixation by Legumes. Santiago Signorelli, et al. Front Plant Sci. 2020;11:521. PMC7286274, F3
Text mining of the figure suggests these Homo sapiens genes: 108348016, NIN, ABI3

Caption: Putative signaling effect of ⋅NO on nodule development. ⋅NO has been shown to induce the transcription of CRE1. Through this way, ⋅NO could promote CK signaling which is known to participate in nodule development. Moreover, ⋅NO is suggested to repress PIN expression resulting in auxin accumulation and cell division. Finally, the binding of ABA to the PYR/PYL/RCAR receptor can be avoided by tyrosine nitration, not allowing the inactivation of PP2C, which inhibits SnRK2 and the downstream ABA signaling through ABI5. ⋅NO is also known to directly inactivate both SnRK2 and ABI5 by S-nitrosylation, which also results in the suppression of ABA signaling. By these mechanisms, ⋅NO could attenuate ABA-mediated suppression of nodule development (shown in lower opacity). ABF1, ABA RESPONSIVE ELEMENT-BINDING FACTOR 1; ABI, ABA INSENSITIVE; CK, cytokinin; CRE1, CYTOKININ RESPONSE 1; NIN, NODULE INCEPTION; NSP2, NODULATION SIGNALING PATHWAY 2; PP2C, PROTEIN PHOSPHATASE OF THE TYPE IIC CLASS; SnRK2, SNF1-RELATED PROTEIN KINASE 2.
